Study developed DT-NPNs/Rc using a pathogen-mimicry strategy, hybridizing bacterial outer membrane vesicles (OMVs) with BMSCs membranes and loading ginsenoside Rc
Biomimetic hybrid nanocarriers hitchhike neutrophils for targeted ginsenoside Rc delivery to BMSCs: ameliorating postmenopausal osteoporosis via iron homeostasis regulation. Yi He, et al. J Nanobiotechnology. 2026;24(NA). PMC13173924, F0

The study developed DT-NPNs/Rc using a pathogen-mimicry strategy, hybridizing bacterial outer membrane vesicles (OMVs) with BMSCs membranes and loading ginsenoside Rc. DT-NPNs hitchhike on circulating neutrophils, leveraging their bone marrow-homing property. The hybrid version with capabilities of penetrating the bone marrow-blood barrier (BMBB) and enhancing BMSCs targeting is a promising research pathway to both optimize the treatment effects and to develop individualized treatments to improve outcomes

Candidate Homo sapiens genes, from OCR of the figure and alias matching: SIRT1, RUNX2, BAX, MT-CO2, TNF
